A compound

## Properties
* Formula: C42H50O6R2

## Reactions
* Astaxanthin <=> this compound (R08102)

## Pathways
* Carotenoid biosynthesis (map00906)

## Classification
* Lipids > PR  Prenol lipids > PR01 Isoprenoids > PR0107 C40 isoprenoids (tetraterpenes)

Name of this compound: Astaxanthin diester
KEGG compound C16486

## Cross-references
* PubChem: 47205782
* ChEBI: 80527
